Organism: Bos taurus
Type: enzyme
General function: Involved in nucleic acid binding

## Associated metabolites
trans-Aconitic acid; Zinc

Protein: ZFP36L1 protein (gene ZFP36L1, UniProt A7MB98, BMDBP01762)